Subunit: BECN2
Organism: Homo sapiens

Complexes listed under this subunit:
- BECN2 x4 [PDB; PDB:8gt9, PDB:5k7b, PDB:5k9l]